Caption: Lignin biosynthesis. A In the plant cell (cytosol) the amino acid phenylalanine is converted to the three canonical monolignols (p-coumaroyl alcohol, coniferyl alcohol and sinapyl alcohol, indicated in blue) in the “grid-like” phenylpropanoid pathway, where phenylalanine goes through a series of ring (horizontal reactions on the biosynthetic grid) and sidechain (vertical reactions on the biosynthetic grid) modification to produce the monolignols for export to the plant secondary wall for lignification. Some non-canonical monolignols can also be synthesized via the phenylpropanoid pathway, or are intermediates in this pathway (indicated in orange). B Following biosynthesis, the monolignols are transported outside the cell, into the apoplastic space, where they are radicalized via laccase and peroxidase enzymes, and these radicals are then incorporated in the lignin polymer via radical coupling. The polymer shown here depicts a poplar lignin, mainly composed of β-aryl-ether (β-O-4) bonds (red) and syringyl monomers. 4CL: 4-coumarate:CoA ligase; C3H: p-coumarate 3-hydroxylase; C4H: cinnamate 4-hydroxylase; CAD: cinnamyl alcohol dehydrogenase; CCoAOMT: caffeoyl-CoA O-methyltransferase; CCR: cinnamoyl-CoA reductase; COMT: caffeic acid O-methyltransferase; CSE: caffeoyl shikimate esterase; F5H: ferulate 5-hydroxylase; HCT: hydroxycinnamoyl-CoA shikimate/quinate hydroxycinnamoyl transferase; PAL: phenylalanine ammonia-lysase
Paper: Tailoring renewable materials via plant biotechnology. Lisanne de Vries, et al. Biotechnol Biofuels. 2021;14:167. PMC8344217, F2
Pathway figure: Tailoring renewable materials via plant biotechnology
